Reaction: H(+) (MNXM1) [side 1] + ADP (MNXM40333) [side 1] + 1-dehydro-L-sorbose (MNXM7489) [side 1] + phosphate (MNXM9) [side 1] = ATP (MNXM3) [side 1] + 1-dehydro-L-sorbose (MNXM7489) [side 2] + H2O (WATER) [side 1]
Mass and charge balanced. Transport between compartments.

The same reaction in each source database:
- ModelSEED: H2O [inside] + ATP [inside] + L-Sorbosone [outside] = ADP [inside] + Phosphate [inside] + H+ [inside] + L-Sorbosone [inside]

Names: TRANS-RXNAVI-26732.ce.brachyexp.L-SORBOSONE_L-SORBOSONE

Source identifiers: ModelSEED rxn29773
MetaNetX MNXR178993
